validoxylamine A 7'-phosphate phosphatase
KEGG ortholog K20437
Symbol: vldH
EC: 3.1.3.101

Reactions catalysed
  Validoxylamine A 7'-phosphate + H2O <=> Validoxylamine A + Orthophosphate (R11240)

Pathways
  Acarbose and validamycin biosynthesis (map00525)
  Metabolic pathways (map01100)
  Biosynthesis of secondary metabolites (map01110)

Modules
  Validamycin A biosynthesis, sedoheptulopyranose-7P => validamycin A (M00815)

Functional classification
  Enzymes > 3. Hydrolases > 3.1  Acting on ester bonds > 3.1.3  Phosphoric-monoester hydrolases > 3.1.3.101  validoxylamine A 7'-phosphate phosphatase

Cross-references
  COG: COG0637

References
  Asamizu S et al. Pseudoglycosyltransferase catalyzes nonglycosidic C-N coupling in validamycin a biosynthesis. J Am Chem Soc 133:12124-35 (2011) doi:10.1021/ja203574u
  Bai L et al. Functional analysis of the validamycin biosynthetic gene cluster and engineered production of validoxylamine A. Chem Biol 13:387-97 (2006) doi:10.1016/j.chembiol.2006.02.002
